EC 1.3.1.9: enoyl-[acyl-carrier-protein] reductase (NADH) (BRENDA) (part 9 of 14)
IC50 in Escherichia coli: 0.00075 mM for triclosan (inhibitory activity on cultures of Escherichia coli, IC50: 0.00075 mM) [Chhibber 2006]; 0.0013 mM for 3-formyl-2-phenoxy phenol (inhibitory activity with recombinant purified protein, IC50: 0.00130 mM) [Chhibber 2006]; 0.00183 mM for 4-(2',4'-dichlorophenoxy)-3-hydroxybenzaldehyde (inhibitory activity with recombinant purified protein, IC50: 0.00183 mM) [Chhibber 2006]; 0.002 mM for 3-formyl-2-phenoxy phenol (inhibitory activity with recombinant purified protein, inhibitory activity on cultures of Escherichia coli, IC50: 0.00200 mM) [Chhibber 2006]; 0.00201 mM for triclosan (inhibitory activity with recombinant purified protein, IC50: 2.01 microM) [Chhibber 2006]; 0.00225 mM for 4-(2',4'-dichlorophenoxy)-3-hydroxybenzoic acid (inhibitory activity with recombinant purified protein, IC50: 0.00225 mM) [Chhibber 2006]; 0.00383 mM for 4-(2',4'-dichlorophenoxy)-3-hydroxybenzyl alcohol (inhibitory activity with recombinant purified protein, IC50: 0.00383 mM) [Chhibber 2006]; 0.0057 mM for 4-(2',4'-dichlorophenoxy)-3-hydroxybenzylchloride (inhibitory activity with recombinant purified protein, IC50: 0.00570 mM) [Chhibber 2006]; 0.01434 mM for 4-(2',4'-dichlorophenoxy)-3-hydroxybenzaldehyde (inhibitory activity on cultures of Escherichia coli, IC50: 0.01434 mM) [Chhibber 2006]; 0.01845 mM for 4-(2',4'-dichlorophenoxy)-3-hydroxybenzylchloride (inhibitory activity on cultures of Escherichia coli, IC50: 0.01845 mM) [Chhibber 2006]; 0.01916 mM for 4-(2',4'-dichlorophenoxy)-3-hydroxybenzoic acid (inhibitory activity on cultures of Escherichia coli, IC50: 0.01916 mM) [Chhibber 2006]; 0.04004 mM for 4-(2',4'-dichlorophenoxy)-3-hydroxybenzyl alcohol (inhibitory activity on cultures of Escherichia coli, IC50: 0.04004 mM) [Chhibber 2006]; 0.1 mM for 3-hydroxy-4-phenoxy benzyl alcohol (inhibitory activity on cultures of Escherichia coli, IC50: higher than 0.100 mM) [Chhibber 2006]; 0.1 mM for 3-hydroxy-4-phenoxy benzoic acid (inhibitory activity on cultures of Escherichia coli, IC50: higher than 0.100 mM) [Chhibber 2006]; 0.1 mM for 4-(2',4'-dinitrophenoxy)-3-hydroxybenzaldehyde (inhibitory activity on cultures of Escherichia coli, IC50: higher than 0.100 mM) [Chhibber 2006]; 0.1 mM for 3-hydroxy-4-phenoxy benzyl alcohol (inhibitory activity with recombinant purified protein, IC50: higher than 0.100 mM) [Chhibber 2006]; 0.1 mM for 3-hydroxy-4-phenoxy benzoic acid (inhibitory activity with recombinant purified protein, IC50: higher than 0.100 mM) [Chhibber 2006]
IC50 in Escherichia coli: 0.1 mM for 4-(2',4'-dinitrophenoxy)-3-hydroxybenzaldehyde (inhibitory activity with recombinant purified protein, IC50: higher than 0.100 mM) [Chhibber 2006]; 0.1 mM for 4-(2',4'-dinitrophenoxy)-3-hydroxybenzoic acid (inhibitory activity with recombinant purified protein, IC50: higher than 0.100 mM) [Chhibber 2006]; 0.00022 mM for 1-decyl-3-(2,6-dichlorobenzyl)-2-methyl-4-pyridone (IC50: 0.00022 mM) [Kitagawa 2007]; 0.00022 mM for 1-cyclohexylmethyl-3-(2,6-dichlorobenzyl)-2-methyl-4-pyridone (IC50: 0.00022 mM) [Kitagawa 2007]; 0.00029 mM for 1-(4-aminobenzyl)-3-(2,6-dichlorobenzyl)-2-methyl-4-pyridone (IC50: 0.00029 mM) [Kitagawa 2007]; 0.00029 mM for 6-cyclohexylmethyl-3-(2,6-dichlorobenzyl)-2-methyl-4-pyridone (IC50: 0.00029 mM) [Kitagawa 2007]; 0.0003 mM for 1-benzyl-3-(2,6-dichlorobenzyl)-2-methyl-4-pyridone (IC50: 0.00030 mM) [Kitagawa 2007]; 0.0003 mM for methyl 4-[3-(2,6-dichlorobenzyl)-2-methyl-4-pyridon-1-yl]methylbenzoate (IC50: 0.00030 mM) [Kitagawa 2007]; 0.00031 mM for 1-butyl-3-(2,6-dichlorobenzyl)-2-methyl-4-pyridone (IC50: 0.00031 mM) [Kitagawa 2007]; 0.00038 mM for 6-butyl-3-(2,6-dichlorobenzyl)-2-methyl-4-pyridone (IC50: 0.00038 mM) [Kitagawa 2007]; 0.00039 mM for 1-benzyl-3-(2-chloro-6-fluorobenzyl)-2-methyl-4-pyridone (IC50: 0.00039 mM) [Kitagawa 2007]; 0.0004 mM for 3-cyclohexylmethyl-1-benzyl-2-methyl-4-pyridone (IC50: 0.00040 mM) [Kitagawa 2007]; 0.00047 mM for 3-(2,6-dichlorobenzyl)-1-furfuryl-2-methyl-4-pyridone (IC50: 0.00047 mM) [Kitagawa 2007]; 0.00051 mM for triclosan (IC50: 0.00051 mM) [Kitagawa 2007]; 0.00078 mM for 1-benzyl-3-(2,6-dichlorobenzyl)-2-ethyl-4-pyridone (IC50: 0.00078 mM) [Kitagawa 2007]; 0.0015 mM for 1-benzyl-2-methyl-3-(2,4,6-trichlorobenzyl)-4-pyridone (IC50: 0.0015 mM) [Kitagawa 2007]; 0.0018 mM for 3-(2,6-dichlorobenzyl)-1-(5-hydroxypentyl)-2-methyl-4-pyridone (IC50: 0.0018 mM) [Kitagawa 2007]; 0.0018 mM for 3-(2,6-dichlorobenzyl)-1-(4-nitrobenzyl)-2-methyl-4-pyridone (IC50: 0.0018 mM) [Kitagawa 2007]; 0.002 mM for 1-benzyl-3-(2,4-dichlorobenzyl)-2-methyl-4-pyridone (IC50: 0.0020 mM) [Kitagawa 2007]; 0.0025 mM for 4-[3-(2,6-dichlorobenzyl)-2-methyl-4-pyridon-1-yl]methylbenzamide (IC50: 0.0025 mM) [Kitagawa 2007]; 0.0027 mM for 1-benzyl-3-(2,6-difluorobenzyl)-2-methyl-4-pyridone (IC50: 0.0027 mM) [Kitagawa 2007]; 0.0029 mM for 1-benzyl-2-methyl-3-phenyl-4-pyridone (IC50: 0.0029 mM) [Kitagawa 2007]; 0.0042 mM for 1-benzyl-3-(2-chlorobenzyl)-2-methyl-4-pyridone (IC50: 0.0042 mM) [Kitagawa 2007]
IC50 in Escherichia coli: 0.0043 mM for 1-benzyl-3-(2,6-dimethylbenzyl)-2-methyl-4-pyridone (IC50: 0.0043 mM) [Kitagawa 2007]; 0.0045 mM for 1-benzyl-2-butyl-3-(2,6-dichlorobenzyl)-4-pyridone (IC50: 0.0045 mM) [Kitagawa 2007]; 0.0084 mM for 1,3-bis(2,6-dichlorobenzyl)-2-methyl-4-pyridone (IC50: 0.0084 mM) [Kitagawa 2007]; 0.011 mM for 3-(2,6-dichlorobenzyl)-1,2-dimethyl-4-pyridone (IC50: 0.011 mM) [Kitagawa 2007]; 0.02 mM for 1,3-dibenzyl-2-methyl-4-pyridone (IC50: 0.020 mM) [Kitagawa 2007]; 0.022 mM for 4-[3-(2,6-dichlorobenzyl)-2-methyl-4-pyridon-1-yl]methylbenzoic acid (IC50: 0.022 mM) [Kitagawa 2007]; 0.061 mM for 1-benzyl-3-butyl-2-methyl-4-pyridone (IC50: 0.061 mM) [Kitagawa 2007]; 0.1 mM for (E)-1-benzyl-2-methyl-3-[2-(pyridin-3-yl)vinyl]-4-pyridone (IC50: higher than 0.100 mM) [Kitagawa 2007]; 0.1 mM for 1-benzyl-2-methyl-3-[2-(pyridin-3-yl)ethyl]-4-pyridone (IC50: higher than 0.100 mM) [Kitagawa 2007]; 0.1 mM for 1-benzyl-2-methyl-3-vinyl-4-pyridone (IC50: higher than 0.100 mM) [Kitagawa 2007]; 0.11 mM for 5-[3-(2,6-dichlorobenzyl)-2-methyl-4-pyridon-1-yl]pentanoic acid (IC50: 0.110 mM) [Kitagawa 2007]; 0.12 mM for 3-(2,6-dichlorobenzyl)-2-methyl-4-pyridone (IC50: 0.120 mM) [Kitagawa 2007]; 0.00034 mM for 1-(3-chlorobenzyl)-3-(2,6-dichlorobenzyl)-2-methylpyridin-4(1H)-one (wild type enzyme, in 0.1 M sodium N-(2-acetamido)-iminodiacetic acid (pH 6.5)) [Takahata 2007]; 0.0004 mM for 3-(2,6-dichlorobenzyl)-2-methyl-1-(thiophen-2-ylmethyl)pyridin-4(1H)-one (wild type enzyme, in 0.1 M sodium N-(2-acetamido)-iminodiacetic acid (pH 6.5)) [Takahata 2007]; 0.00051 mM for triclosan (wild type enzyme, in 0.1 M sodium N-(2-acetamido)-iminodiacetic acid (pH 6.5)) [Takahata 2007]; 0.0018 mM for 3-(2,6-dichlorobenzyl)-2-methyl-1-(2-methyl-2-[[3-(trifluoromethyl)benzyl]sulfanyl]propyl)pyridin-4(1H)-one (wild type enzyme, in 0.1 M sodium N-(2-acetamido)-iminodiacetic acid (pH 6.5)) [Takahata 2007]; 0.0033 mM for 1-(3-chlorobenzyl)-3-(2,6-dichlorobenzyl)-2-methylpyridin-4(1H)-one (mutant enzyme G93V, in 0.1 M sodium N-(2-acetamido)-iminodiacetic acid (pH 6.5)) [Takahata 2007]; 0.0099 mM for triclosan (mutant enzyme G93V, in 0.1 M sodium N-(2-acetamido)-iminodiacetic acid (pH 6.5)) [Takahata 2007]; 0.038 mM for 3-(2,6-dichlorobenzyl)-2-methyl-1-(thiophen-2-ylmethyl)pyridin-4(1H)-one (mutant enzyme G93V, in 0.1 M sodium N-(2-acetamido)-iminodiacetic acid (pH 6.5)) [Takahata 2007]
KM in Escherichia coli: 0.02 mM for crotonyl-[acyl-carrier protein] [Weeks 1968]; 2.5 mM for crotonyl-CoA [Weeks 1968]; 4 mM for crotonyl-CoA [Ward 1999]; 0.003 mM for trans-2-dodecenoyl-CoA (25°C, pH 8.0, G93V mutant) [Sivaraman 2003]; 0.009 mM for trans-2-dodecenoyl-CoA (25°C, pH 8.0, A197M mutant) [Sivaraman 2003]; 0.01 mM for NADH (25°C, pH 8.0, G93V mutant) [Sivaraman 2003]; 0.02 mM for NADH (25°C, pH 8.0) [Sivaraman 2003]; 0.029 mM for trans-2-dodecenoyl-CoA (25°C, pH 8.0, Y156F mutant) [Sivaraman 2003]; 0.03 mM for trans-2-dodecenoyl-CoA (25°C, pH 8.0) [Sivaraman 2003]; 0.035 mM for trans-2-dodecenoyl-CoA (25°C, pH 8.0, F203L mutant) [Sivaraman 2003]; 0.037 mM for NADH (25°C, pH 8.0, F203L mutant) [Sivaraman 2003]; 0.051 mM for NADH (25°C, pH 8.0, Y156F mutant) [Sivaraman 2003]; 0.079 mM for trans-2-dodecenoyl-CoA (25°C, pH 8.0, M159T mutant) [Sivaraman 2003]; 0.35 mM for NADH (25°C, pH 8.0, A197M mutant) [Sivaraman 2003]; 0.4 mM for NADH (25°C, pH 8.0, M159T mutant) [Sivaraman 2003]; 4.6 mM for crotonyl-CoA (at pH 7.5 and 30°C) [Vick 2015]
kcat in Escherichia coli: 0.00278 s-1 for crotonyl CoA [Ward 1999]; 0.45 s-1 for trans-2-dodecenoyl-CoA (25°C, pH 8.0, M159T mutant) [Sivaraman 2003]; 1.75 s-1 for trans-2-dodecenoyl-CoA (25°C, pH 8.0, Y156F mutant) [Sivaraman 2003]; 5 s-1 for trans-2-dodecenoyl-CoA (25°C, pH 8.0, G93V mutant) [Sivaraman 2003]; 8.15 s-1 for trans-2-dodecenoyl-CoA (25°C, pH 8.0, A197M mutant) [Sivaraman 2003]; 10.6 s-1 for trans-2-dodecenoyl-CoA (25°C, pH 8.0, F203L mutant) [Sivaraman 2003]; 11.9 s-1 for trans-2-dodecenoyl-CoA (25°C, pH 8.0) [Sivaraman 2003]; 5.3 s-1 for crotonyl-CoA (at pH 7.5 and 30°C) [Vick 2015]
kcat/KM in Escherichia coli: 1.15 mM-1 s-1 for crotonyl-CoA (at pH 7.5 and 30°C) [Vick 2015]
Specific activity in Escherichia coli: specific activities in temperature sensitive mutants [Bergler 1996]
Variants in Escherichia coli: A197M (no effect on triclosan inhibition) [Sivaraman 2003]; F203L (mutation decreases affinity of triclosan) [Sivaraman 2003]; G93V (mutation decreases affinity of triclosan) [Sivaraman 2003]; M159T (mutation decreases affinity of triclosan) [Sivaraman 2003]; Y156F (mutation decreases affinity of triclosan) [Sivaraman 2003]; F203L (drug resistant mutant, probably due to an altered inhibitor-binding mode and a relatively more rigid binding site) [Protasevich 2004]; A95V aureus (triclosan-resistant mutant) [Takahata 2007]; G93V coli (triclosan-resistant mutant) [Takahata 2007]; construction of tetracysteine-tagged enzyme variants carrying the tag at the N-terminus, C-terminus, or both N- and C-terminus. All the tetracysteine-tagged FabI enzymes have high enzyme activities while the enhanced green fluorescent protein-tagged FabI exhaustively loses the activity. The binding between 4',5'-bis(1,3,2-dithioarsolan-2-yl)fuorescein, i.e. FlAsH reagent and tetracysteine motif is stable against high pressure, high field strength, high temperature, and ultrasound. A capillary zone electrophoresis system equipped with a laser-induced fluorescence detector has a detection limit of 10-16 M for the labeled proteins [Yang 2010]
Subunits in Escherichia coli: tetramer (crystallization experiments) [Baldock 1998]; tetramer (4 * 28000) [Protasevich 2004]
Molecular weight in Escherichia coli: 33000 Da (monomeric form, SDS-PAGE) [Bergler 1996]; 28000 Da (4 * 28000) [Protasevich 2004]; 120100 Da (native PAGE) [Protasevich 2004]
pH optimum in Escherichia coli: 7-8 [Weeks 1968]; 7.5 (activity assay) [Chhibber 2006]; 7.4 (FabI-inhibitory activity assay) [Kitagawa 2007]; 7.2 (activity assay) [Sampson 2009, Ramnauth 2009]; 7.5 (assay at) [Yao 2010]; 8.5 [Vick 2015]
pH range in Escherichia coli: 6-9 [Weeks 1968]
Temperature optimum in Escherichia coli: 25 °C (activity assay) [Chhibber 2006]; 20 °C (FabI-inhibitory activity assay at room temperature) [Kitagawa 2007]; 22 °C (assay at room temperature) [Yao 2010]
pH stability in Escherichia coli: 7.5 (relatively stable above) [Weeks 1968]
Thermal stability in Escherichia coli: 55 °C (5 min stable) [Weeks 1968]; 60 °C (5 min, inactivation) [Weeks 1968]
Crystal structure in Escherichia coli: complexed with NAD+, hanging drop vapor diffusion method [Baldock 1998]; complexed with NAD+ and triclosan, hanging drop vapor diffusion method [Ward 1999]; crystals of FabI/NAD+ complex with (E)-N-methyl-N-(1-methyl-1H-indol-3-ylmethyl)-3-(7-oxo-5,6,7,8-tetrahydro-1,8-naphthydrin-3-yl)acrylamide diffract to 2.3 A [Seefeld 2003]; hanging drop vapor diffusion method, using 100 mM citrate pH 7.0, 100 mM ammonium sulfate, 22% (w/v) PEG 3350 [Jordan 2015]
Cloning in Escherichia coli: the enoyl-[acyl-carrier-protein] reductase gene of Escherichia coli is cloned into a vector coding for the 6 x His tag for expression in Escherichia coli BL21DE3 cells [Chhibber 2006]; fabI gene from Escherichia coli DH5alpha was cloned into pBAD/Myc-His B vector for expression of the protein in Escherichia coli TOP10 cells [Kitagawa 2007]; expressed in Escherichia coli Top10 cells [Takahata 2007]; gene fabI, overexpression in Escherichia coli strain M15 [Yao 2010]; expressed in Escherichia coli BL21(DE3) cells [Jordan 2015]
Purification in Escherichia coli: no separation from NADPH-specific enzyme [Weeks 1968]; 95% purity [Ward 1999]; recombinant FabI [Protasevich 2004]; usung a Ni-NTA agarose column [Chhibber 2006]; using a Ni-NTA agarose column [Kitagawa 2007]; Ni-NTA agarose column chromatography [Takahata 2007]; HisTrap column chromatography [Jordan 2015]; Talon metal affinity resin column chromatography, and Superdex 200 gel filtration [Vick 2015]
Application in Escherichia coli: medicine (antibacterial target) [Chhibber 2006, Kitagawa 2007, Rafi 2006]; medicine (targeting bacterial fatty acid biosynthesis is a viable approach to new antimicrobial agents) [Sampson 2009]; medicine (FabI is a target for antibacterial therapy) [Ramnauth 2009]; medicine (enoyl-acyl carrier protein reductase inhibitors turn out to be clinically useful antimicrobials) [Massengo-Tiasse 2009]; analysis (construction of tetracysteine-tagged enzyme variants carrying the tag at the N-terminus, C-terminus, or both N- and C-terminus. All the tetracysteine-tagged FabI enzymes have high enzyme activities while the enhanced green fluorescent protein-tagged FabI exhaustively loses the activity. The binding between 4',5'-bis(1,3,2-dithioarsolan-2-yl)fuorescein, i.e. FlAsH reagent and tetracysteine motif is stable against high pressure, high field strength, high temperature, and ultrasound. A capillary zone electrophoresis system equipped with a laser-induced fluorescence detector has a detection limit of 10-16 M for the labeled proteins) [Yang 2010]
Names used in Escherichia coli: FabI [Sivaraman 2003, Protasevich 2004, Seefeld 2003, Sivaraman 2004, Kitagawa 2007, Rafi 2006, Takahata 2007, Karioti 2008, Sampson 2009, Ramnauth 2009, Massengo-Tiasse 2009, Yao 2010, Yang 2010, Jordan 2015, Vick 2015, Ghattas 2016]; enoyl ACP reductase [Chhibber 2006, Ramnauth 2009]; enoyl-[acyl-carrier-protein] reductase [Chhibber 2006, Kitagawa 2007, Rafi 2006]; ENR [Chhibber 2006, Massengo-Tiasse 2009, Jordan 2015, Vick 2015, Ghattas 2016]; enoyl-ACP reductase [Kitagawa 2007, Karioti 2008, Sampson 2009, Yao 2010, Jordan 2015, Ghattas 2016]; enoyl reductase [Rafi 2006]; enoyl-acyl carrier protein reductase [Takahata 2007, Massengo-Tiasse 2009, Jordan 2015, Vick 2015, Ghattas 2016]

Protein in Staphylococcus aureus: studied in [Seefeld 2003, Kitagawa 2007, Moir 2005, Park 2007, Sampson 2009, Ramnauth 2009, Kim 2015]; strain ATCC 29213 [Takahata 2007]
Natural substrates and products in Staphylococcus aureus: acyl-[acyl-carrier protein] + NAD+ -> trans-2,3-dehydroacyl-[acyl-carrier protein] + NADH + H+ [Kitagawa 2007, Moir 2005]; enoyl-ACP + NADH + H+ -> acyl-ACP + NAD+ [Sampson 2009]
Substrates and products in Staphylococcus aureus: trans-2-dodecenoyl-ACP + NADH -> dodecanoyl-ACP + NAD+ [Seefeld 2003]; crotonyl-CoA + NADH + H+ -> butyryl-CoA + NAD+ (activity assay) [Moir 2005]; crotonyl-CoA + NADH + H+ -> butyryl-CoA + NAD+ [Takahata 2007]; acyl-[acyl-carrier protein] + NAD+ -> trans-2,3-dehydroacyl-[acyl-carrier protein] + NADH + H+ [Park 2007]; trans-2-octenoyl N-acetylcysteamine + NADH + H+ -> ? [Kim 2015]
Cofactors in Staphylococcus aureus: NADH [Seefeld 2003, Kitagawa 2007, Moir 2005, Takahata 2007, Sampson 2009, Kim 2015]; NAD+ [Park 2007, Ramnauth 2009]
Inhibitors (-) in Staphylococcus aureus: (E)-N-methyl-3-(7-oxo-5,6,7,8-tetrahydro-1,8-naphtyridin-3-yl)-N-(1,2,7-trimethyl-1H-indol-3-ylmethyl)acrylamide (0.00002 mM, 50% inhibition) [Seefeld 2003]; (E)-N-methyl-N-(1,2-dimethyl-1H-indol-3-ylmethyl)-N-methyl-3-(7-oxo-5,6,7,8-tetrahydro-1,8-naphthyridin-3-yl)acrylamide (0.00006 mM, 50% inhibition) [Seefeld 2003]; (E)-N-methyl-N-(1-methyl-1H-indol-2-ylmethyl)-3-(7-oxo-5,6,7,8-tetrahydro-1,8-naphthyridin-3-yl)acrylamide (0.00005 mM, 50% inhibition) [Seefeld 2003]; (E)-N-methyl-N-(1-methyl-1H-indol-3-ylmethyl)-3-(7-oxo-5,6,7,8-tetrahydro-1,8-naphthyridin-3-yl)acrylamide (0.0001 mM, 50% inhibition) [Seefeld 2003]; (E)-N-methyl-N-(2-methyl-1H-indol-3-ylmethyl)-3-(7-oxo-5,6,7,8-tetrahydro-1,8-naphthyridin-3-yl)acrylamide (0.00005 mM, 50% inhibition) [Seefeld 2003]; triclosan (0.00007 mM, 50% inhibition) [Seefeld 2003]; 1,3-bis(2,6-dichlorobenzyl)-2-methyl-4-pyridone (MIC (microg/ml): 32) [Kitagawa 2007]; 1,3-dibenzyl-2-methyl-4-pyridone (MIC (microg/mL): 64) [Kitagawa 2007]; 1-(4-aminobenzyl)-3-(2,6-dichlorobenzyl)-2-methyl-4-pyridone (MIC (microg/ml): 1) [Kitagawa 2007]; 1-benzyl-2-butyl-3-(2,6-dichlorobenzyl)-4-pyridone (MIC (microg/ml): 32) [Kitagawa 2007]; 1-benzyl-2-methyl-3-(2,4,6-trichlorobenzyl)-4-pyridone (MIC (microg/ml): 8) [Kitagawa 2007]; 1-benzyl-3-(2,4-dichlorobenzyl)-2-methyl-4-pyridone (MIC (microg/ml): 32) [Kitagawa 2007]; 1-benzyl-3-(2,6-dichlorobenzyl)-2-ethyl-4-pyridone (MIC (microg/ml): 8) [Kitagawa 2007]; 1-benzyl-3-(2,6-dichlorobenzyl)-2-methyl-4-pyridone (MIC (microg/ml): 0.5) [Kitagawa 2007]; 1-benzyl-3-(2,6-difluorobenzyl)-2-methyl-4-pyridone (MIC (microg/ml): 4) [Kitagawa 2007]; 1-benzyl-3-(2,6-dimethylbenzyl)-2-methyl-4-pyridone (MIC (microg/ml): 16) [Kitagawa 2007]; 1-benzyl-3-(2-chloro-6-fluorobenzyl)-2-methyl-4-pyridone (MIC (microg/ml): 2) [Kitagawa 2007]; 1-benzyl-3-(2-chlorobenzyl)-2-methyl-4-pyridone (MIC (microg/mL): 64) [Kitagawa 2007]; 1-benzyl-3-butyl-2-methyl-4-pyridone (MIC (microg/ml): higher than 128) [Kitagawa 2007]; 1-butyl-3-(2,6-dichlorobenzyl)-2-methyl-4-pyridone (MIC (microg/ml): 2) [Kitagawa 2007]; 1-cyclohexylmethyl-3-(2,6-dichlorobenzyl)-2-methyl-4-pyridone (MIC (microg/ml): 0.25) [Kitagawa 2007]; 1-decyl-3-(2,6-dichlorobenzyl)-2-methyl-4-pyridone (MIC (microg/ml): 32) [Kitagawa 2007]; 3-(2,6-dichlorobenzyl)-1,2-dimethyl-4-pyridone (MIC (microg/ml): higher than 128) [Kitagawa 2007]; 3-(2,6-dichlorobenzyl)-1-(4-nitrobenzyl)-2-methyl-4-pyridone (MIC (microg/ml): 16) [Kitagawa 2007]
Inhibitors (-) in Staphylococcus aureus: 3-(2,6-dichlorobenzyl)-1-(5-hydroxypentyl)-2-methyl-4-pyridone (MIC (microg/ml): 8) [Kitagawa 2007]; 3-(2,6-dichlorobenzyl)-1-furfuryl-2-methyl-4-pyridone (MIC (microg/ml): 2) [Kitagawa 2007]; 3-(2,6-dichlorobenzyl)-2-methyl-4-pyridone (MIC (microg/ml): higher than 64) [Kitagawa 2007]; 3-cyclohexylmethyl-1-benzyl-2-methyl-4-pyridone (MIC (microg/ml): 32) [Kitagawa 2007]; 4-[3-(2,6-dichlorobenzyl)-2-methyl-4-pyridon-1-yl]methylbenzamide (MIC (microg/ml): 32) [Kitagawa 2007]; 4-[3-(2,6-dichlorobenzyl)-2-methyl-4-pyridon-1-yl]methylbenzoic acid (MIC (microg/ml): higher than 128) [Kitagawa 2007]; 6-butyl-3-(2,6-dichlorobenzyl)-2-methyl-4-pyridone (MIC (microg/ml): 8) [Kitagawa 2007]; 6-cyclohexylmethyl-3-(2,6-dichlorobenzyl)-2-methyl-4-pyridone (MIC (microg/ml): 2) [Kitagawa 2007]; lead compound (MIC (microg/mL): 64) [Kitagawa 2007]; methyl 4-[3-(2,6-dichlorobenzyl)-2-methyl-4-pyridon-1-yl]methylbenzoate (MIC (microg/ml): higher than 128) [Kitagawa 2007]; triclosan (MIC (microg/ml): 0.125) [Kitagawa 2007]; 5-chloro-2-(2,4-dichlorophenoxy)phenol (Triclosan) [Moir 2005]; 5-chloro-2-phenoxyphenol (Triclosan derivative) [Moir 2005]; benzo-diazaborine [Moir 2005]; gallocatechin gallate [Moir 2005]; NB2001 (Triclosan prodrug form) [Moir 2005]; 1-(3-chlorobenzyl)-3-(2,6-dichlorobenzyl)-2-methylpyridin-4(1H)-one [Takahata 2007]; 3-(2,6-dichlorobenzyl)-2-methyl-1-(thiophen-2-ylmethyl)pyridin-4(1H)-one [Takahata 2007]; triclosan [Takahata 2007, Park 2007, Sampson 2009, Kim 2015]; 1-(3-amino-2-methylbenzyl)-4-(2-thiophen-2-ylethoxy)pyridin-2(1H)-one (CG400549, potent in vitro and in vivo activity against FabI) [Park 2007]; (2E)-N-(3-methoxy-2-propoxybenzyl)-N-methyl-3-(1'-methyl-2-oxo-1,4-dihydro-2H-spiro[1,8-naphthyridine-3,4'-piperidin]-6-yl)prop-2-enamide [Sampson 2009]; (2E)-N-(3-methoxy-2-propoxybenzyl)-N-methyl-3-(2-oxo-1,4-dihydro-2H-spiro[1,8-naphthyridine-3,4'-piperidin]-6-yl)prop-2-enamide [Sampson 2009]; (2E)-N-methyl-N-[(1-methyl-1H-indol-2-yl)methyl]-3-(2-oxo-1,4-dihydro-2H-spiro[1,8-naphthyridine-3,4'-piperidin]-6-yl)prop-2-enamide [Sampson 2009]; (2E)-N-methyl-N-[(3-methyl-1-benzofuran-2-yl)methyl]-3-(1'-methyl-2-oxo-1,4-dihydro-2H-spiro[1,8-naphthyridine-3,4'-piperidin]-6-yl)prop-2-enamide [Sampson 2009]; (2E)-N-methyl-N-[(3-methyl-1-benzofuran-2-yl)methyl]-3-(2-oxo-1,4-dihydro-2H-spiro[1,8-naphthyridine-3,4'-piperidin]-6-yl)prop-2-enamide [Sampson 2009]; (2E)-N-methyl-N-[(3-methyl-1-benzothiophen-2-yl)methyl]-3-(1'-methyl-2-oxo-1,4-dihydro-2H-spiro[1,8-naphthyridine-3,4'-piperidin]-6-yl)prop-2-enamide [Sampson 2009]
Inhibitors (-) in Staphylococcus aureus: (2E)-N-methyl-N-[(3-methyl-1-benzothiophen-2-yl)methyl]-3-(2-oxo-1,4-dihydro-2H-spiro[1,8-naphthyridine-3,4'-piperidin]-6-yl)prop-2-enamide [Sampson 2009]; (2E)-N-methyl-N-[(3-methyl-1-benzothiophen-2-yl)methyl]-3-(7-oxo-5,6,7,8-tetrahydro-1,8-naphthyridin-3-yl)prop-2-enamide [Sampson 2009]; (2E)-N-methyl-N-[(3-methyl-1-benzothiophen-2-yl)methyl]-3-[3-(2-morpholin-4-ylethyl)-2-oxo-1,2,3,4-tetrahydropyrido[2,3-d]pyrimidin-6-yl]prop-2-enamide [Sampson 2009]; (2E)-N-[(5-fluoro-3-methyl-1-benzothiophen-2-yl)methyl]-N-methyl-3-(1'-methyl-2-oxo-1,4-dihydro-2H-spiro[1,8-naphthyridine-3,4'-piperidin]-6-yl)prop-2-enamide [Sampson 2009]; cerulenin [Sampson 2009]; (2E)-3-(1,2,3,4,5,6-hexahydropyrido[2,3-b][1,5]diazocin-8-yl)-N-methyl-N-[(3-methyl-1-benzofuran-2-yl)methyl]prop-2-enamide [Ramnauth 2009]; (2E)-N-methyl-N-[(1-methyl-1H-indol-2-yl)methyl]-3-(2-oxo-2,3,4,5-tetrahydro-1H-pyrido[2,3-e][1,4]diazepin-7-yl)prop-2-enamide [Ramnauth 2009]; (2E)-N-methyl-N-[(1-methyl-1H-indol-2-yl)methyl]-3-(4-methyl-2-oxo-2,3,4,5-tetrahydro-1H-pyrido[2,3-e][1,4]diazepin-7-yl)prop-2-enamide [Ramnauth 2009]; (2E)-N-methyl-N-[(1-methyl-1H-indol-2-yl)methyl]-3-(4-oxo-2,3,4,5-tetrahydro-1H-pyrido[2,3-b][1,4]diazepin-8-yl)prop-2-enamide [Ramnauth 2009]; (2E)-N-methyl-N-[(3-methyl-1-benzofuran-2-yl)methyl]-3-(2,3,4,5-tetrahydro-1H-pyrido[2,3-b][1,4]diazepin-8-yl)prop-2-enamide [Ramnauth 2009]; (2E)-N-methyl-N-[(3-methyl-1-benzofuran-2-yl)methyl]-3-(2,3,4,5-tetrahydro-1H-pyrido[2,3-e][1,4]diazepin-7-yl)prop-2-enamide [Ramnauth 2009]; (2E)-N-methyl-N-[(3-methyl-1-benzofuran-2-yl)methyl]-3-(2-oxo-2,3,4,5-tetrahydro-1H-pyrido[2,3-e][1,4]diazepin-7-yl)prop-2-enamide [Ramnauth 2009]; (2E)-N-methyl-N-[(3-methyl-1-benzofuran-2-yl)methyl]-3-(3-oxo-2,3,4,5-tetrahydro-1H-pyrido[2,3-e][1,4]diazepin-7-yl)prop-2-enamide [Ramnauth 2009]; (2E)-N-methyl-N-[(3-methyl-1-benzofuran-2-yl)methyl]-3-(4-oxo-1,2,3,4,5,6-hexahydropyrido[2,3-b][1,5]diazocin-8-yl)prop-2-enamide [Ramnauth 2009]; (2E)-N-methyl-N-[(3-methyl-1-benzofuran-2-yl)methyl]-3-(4-oxo-2,3,4,5-tetrahydro-1H-pyrido[2,3-b][1,4]diazepin-8-yl)prop-2-enamide [Ramnauth 2009]; (2E)-N-methyl-N-[(3-methyl-1-benzothiophen-2-yl)methyl]-3-(2,3,4,5-tetrahydro-1H-pyrido[2,3-b][1,4]diazepin-8-yl)prop-2-enamide [Ramnauth 2009]; (2E)-N-methyl-N-[(3-methyl-1-benzothiophen-2-yl)methyl]-3-(2,3,4,5-tetrahydro-1H-pyrido[2,3-e][1,4]diazepin-7-yl)prop-2-enamide [Ramnauth 2009]; (2E)-N-methyl-N-[(3-methyl-1H-indol-2-yl)methyl]-3-(4-oxo-2,3,4,5-tetrahydro-1H-pyrido[2,3-b][1,4]diazepin-8-yl)prop-2-enamide [Ramnauth 2009]
Inhibitors (-) in Staphylococcus aureus: (2E)-N-[(5-fluoro-3-methyl-1-benzothiophen-2-yl)methyl]-N-methyl-3-(4-oxo-2,3,4,5-tetrahydro-1H-pyrido[2,3-b][1,4]diazepin-8-yl)prop-2-enamide [Ramnauth 2009]; indole [Ramnauth 2009]; 1-butyl-5-(2,4-dichlorophenoxy)-2-(phenoxymethyl)pyridin-4(1H)-one [Kim 2015]; 1-butyl-5-(2,4-dimethylphenoxy)-2-(phenoxymethyl)pyridin-4(1H)-one [Kim 2015]; 1-butyl-5-(4-chloro-2-methylphenoxy)-2-(phenoxymethyl)pyridin-4(1H)-one [Kim 2015]; 1-cyclopropyl-5-(2,3-dichlorophenoxy)-2-(phenoxymethyl)pyridin-4(1H)-one [Kim 2015]; 1-cyclopropyl-5-(2,4-dichlorophenoxy)-2-(phenoxymethyl)pyridin-4(1H)-one [Kim 2015]; 1-cyclopropyl-5-(2,4-dimethylphenoxy)-2-(phenoxymethyl)pyridin-4(1H)-one [Kim 2015]; 1-cyclopropyl-5-(2,6-dichlorophenoxy)-2-(phenoxymethyl)pyridin-4(1H)-one [Kim 2015]; 5-(2,3-dichlorophenoxy)-1-methyl-2-(phenoxymethyl)pyridin-4(1H)-one [Kim 2015]; 5-(2,3-dichlorophenoxy)-2-(phenoxymethyl)-4H-pyran-4-one [Kim 2015]; 5-(2,3-dichlorophenoxy)-2-(phenoxymethyl)pyridin-4(1H)-one [Kim 2015]; 5-(2,3-dichlorophenoxy)-2-[(E)-2-(furan-3-yl)ethenyl]-4H-pyran-4-one [Kim 2015]; 5-(2,3-dichlorophenoxy)-2-[(E)-2-(pyridin-3-yl)ethenyl]-4H-pyran-4-one [Kim 2015]; 5-(2,3-dichlorophenoxy)-2-[(E)-2-phenylethenyl]-4H-pyran-4-one [Kim 2015]; 5-(2,4-dichlorophenoxy)-1-methyl-2-(phenoxymethyl)pyridin-4(1H)-one [Kim 2015]; 5-(2,4-dichlorophenoxy)-2-(phenoxymethyl)-1-phenylpyridin-4(1H)-one [Kim 2015]; 5-(2,4-dichlorophenoxy)-2-(phenoxymethyl)-4H-pyran-4-one [Kim 2015]; 5-(2,4-dichlorophenoxy)-2-(phenoxymethyl)pyridin-4(1H)-one [Kim 2015]; 5-(2,4-dichlorophenoxy)-2-[(E)-2-(furan-3-yl)ethenyl]-4H-pyran-4-one [Kim 2015]; 5-(2,4-dichlorophenoxy)-2-[(E)-2-(pyridin-3-yl)ethenyl]-4H-pyran-4-one [Kim 2015]; 5-(2,4-dichlorophenoxy)-2-[(E)-2-phenylethenyl]-4H-pyran-4-one [Kim 2015]; 5-(2,4-dimethylphenoxy)-1-methyl-2-(phenoxymethyl)pyridin-4(1H)-one [Kim 2015]; 5-(2,4-dimethylphenoxy)-2-(phenoxymethyl)-1-phenylpyridin-4(1H)-one [Kim 2015]; 5-(2,4-dimethylphenoxy)-2-(phenoxymethyl)-4H-pyran-4-one [Kim 2015]; 5-(2,4-dimethylphenoxy)-2-(phenoxymethyl)pyridin-4(1H)-one [Kim 2015]; 5-(2,4-dimethylphenoxy)-2-[(E)-2-(furan-3-yl)ethenyl]-4H-pyran-4-one [Kim 2015]; 5-(2,4-dimethylphenoxy)-2-[(E)-2-(pyridin-3-yl)ethenyl]-4H-pyran-4-one [Kim 2015]; 5-(2,4-dimethylphenoxy)-2-[(E)-2-phenylethenyl]-4H-pyran-4-one [Kim 2015]; 5-(2,6-dichlorophenoxy)-1-methyl-2-(phenoxymethyl)pyridin-4(1H)-one [Kim 2015]; 5-(2,6-dichlorophenoxy)-2-(phenoxymethyl)-4H-pyran-4-one [Kim 2015]; 5-(2,6-dichlorophenoxy)-2-(phenoxymethyl)pyridin-4(1H)-one [Kim 2015]
Inhibitors (-) in Staphylococcus aureus: 5-(2,6-dichlorophenoxy)-2-[(E)-2-(furan-3-yl)ethenyl]-4H-pyran-4-one [Kim 2015]; 5-(2,6-dichlorophenoxy)-2-[(E)-2-(pyridin-3-yl)ethenyl]-4H-pyran-4-one [Kim 2015]; 5-(2,6-dichlorophenoxy)-2-[(E)-2-phenylethenyl]-4H-pyran-4-one [Kim 2015]; 5-(2-chloro-3-nitrophenoxy)-1-cyclopropyl-2-(phenoxymethyl)pyridin-4(1H)-one [Kim 2015]; 5-(2-chloro-3-nitrophenoxy)-1-methyl-2-(phenoxymethyl)pyridin-4(1H)-one [Kim 2015]; 5-(2-chloro-3-nitrophenoxy)-2-(phenoxymethyl)pyridin-4(1H)-one [Kim 2015]; 5-(2-methyl-3-nitrophenoxy)-2-(phenoxymethyl)-4H-pyran-4-one [Kim 2015]; 5-(4-chloro-2-methylphenoxy)-1-cyclopropyl-2-(phenoxymethyl)pyridin-4(1H)-one [Kim 2015]; 5-(4-chloro-2-methylphenoxy)-1-methyl-2-(phenoxymethyl)pyridin-4(1H)-one [Kim 2015]; 5-(4-chloro-2-methylphenoxy)-2-(phenoxymethyl)-1-phenylpyridin-4(1H)-one [Kim 2015]; 5-(4-chloro-2-methylphenoxy)-2-(phenoxymethyl)-4H-pyran-4-one [Kim 2015]; 5-(4-chloro-2-methylphenoxy)-2-(phenoxymethyl)pyridin-4(1H)-one [Kim 2015]; 5-(4-chloro-2-methylphenoxy)-2-[(1E)-3-methylbut-1-en-1-yl]-4H-pyran-4-one [Kim 2015]; 5-(4-chloro-2-methylphenoxy)-2-[(1E)-pent-1-en-1-yl]-4H-pyran-4-one [Kim 2015]; 5-(4-chloro-2-methylphenoxy)-2-[(E)-2-(1H-pyrrol-2-yl)ethenyl]-4H-pyran-4-one [Kim 2015]; 5-(4-chloro-2-methylphenoxy)-2-[(E)-2-(furan-2-yl)ethenyl]-4H-pyran-4-one [Kim 2015]; 5-(4-chloro-2-methylphenoxy)-2-[(E)-2-(furan-3-yl)ethenyl]-4H-pyran-4-one [Kim 2015]; 5-(4-chloro-2-methylphenoxy)-2-[(E)-2-(pyridin-3-yl)ethenyl]-4H-pyran-4-one [Kim 2015]; 5-(4-chloro-2-methylphenoxy)-2-[(E)-2-(thiophen-2-yl)ethenyl]-4H-pyran-4-one [Kim 2015]; 5-(4-chloro-2-methylphenoxy)-2-[(E)-2-(thiophen-3-yl)ethenyl]-4H-pyran-4-one [Kim 2015]; 5-(4-chloro-2-methylphenoxy)-2-[(E)-2-phenylethenyl]-4H-pyran-4-one [Kim 2015]; 5-(4-chlorophenoxy)-2-(methoxymethyl)-4H-pyran-4-one [Kim 2015]; isoniazid [Kim 2015]; linezolid [Kim 2015]
Ki in Staphylococcus aureus: 0.0000023 mM for (E)-N-methyl-N-(1-methyl-1H-indol-2-ylmethyl)-3-(7-oxo-5,6,7,8-tetrahydro-1,8-naphthyridin-3-yl)acrylamide (30°C, pH 6.5) [Seefeld 2003]; 0.000014 mM for (2E)-N-methyl-N-[(3-methyl-1-benzothiophen-2-yl)methyl]-3-(1'-methyl-2-oxo-1,4-dihydro-2H-spiro[1,8-naphthyridine-3,4'-piperidin]-6-yl)prop-2-enamide [Sampson 2009]; 0.00002 mM for (2E)-N-methyl-N-[(3-methyl-1-benzofuran-2-yl)methyl]-3-(1'-methyl-2-oxo-1,4-dihydro-2H-spiro[1,8-naphthyridine-3,4'-piperidin]-6-yl)prop-2-enamide [Sampson 2009]; 0.000026 mM for (2E)-N-methyl-N-[(3-methyl-1-benzothiophen-2-yl)methyl]-3-[3-(2-morpholin-4-ylethyl)-2-oxo-1,2,3,4-tetrahydropyrido[2,3-d]pyrimidin-6-yl]prop-2-enamide [Sampson 2009]; 0.000026 mM for (2E)-N-(3-methoxy-2-propoxybenzyl)-N-methyl-3-(1'-methyl-2-oxo-1,4-dihydro-2H-spiro[1,8-naphthyridine-3,4'-piperidin]-6-yl)prop-2-enamide [Sampson 2009]; 0.000028 mM for (2E)-N-[(5-fluoro-3-methyl-1-benzothiophen-2-yl)methyl]-N-methyl-3-(1'-methyl-2-oxo-1,4-dihydro-2H-spiro[1,8-naphthyridine-3,4'-piperidin]-6-yl)prop-2-enamide [Sampson 2009]; 0.00003 mM for (2E)-N-methyl-N-[(3-methyl-1-benzothiophen-2-yl)methyl]-3-(7-oxo-5,6,7,8-tetrahydro-1,8-naphthyridin-3-yl)prop-2-enamide [Sampson 2009]; 0.000048 mM for (2E)-N-methyl-N-[(3-methyl-1-benzothiophen-2-yl)methyl]-3-(2-oxo-1,4-dihydro-2H-spiro[1,8-naphthyridine-3,4'-piperidin]-6-yl)prop-2-enamide [Sampson 2009]; 0.000049 mM for (2E)-N-methyl-N-[(3-methyl-1-benzofuran-2-yl)methyl]-3-(2-oxo-1,4-dihydro-2H-spiro[1,8-naphthyridine-3,4'-piperidin]-6-yl)prop-2-enamide [Sampson 2009]; 0.000071 mM for (2E)-N-(3-methoxy-2-propoxybenzyl)-N-methyl-3-(2-oxo-1,4-dihydro-2H-spiro[1,8-naphthyridine-3,4'-piperidin]-6-yl)prop-2-enamide [Sampson 2009]; 0.000132 mM for (2E)-N-methyl-N-[(1-methyl-1H-indol-2-yl)methyl]-3-(2-oxo-1,4-dihydro-2H-spiro[1,8-naphthyridine-3,4'-piperidin]-6-yl)prop-2-enamide [Sampson 2009]; 0.000007 mM for (2E)-N-methyl-N-[(3-methyl-1-benzofuran-2-yl)methyl]-3-(4-oxo-2,3,4,5-tetrahydro-1H-pyrido[2,3-b][1,4]diazepin-8-yl)prop-2-enamide [Ramnauth 2009]; 0.000026 mM for (2E)-N-methyl-N-[(3-methyl-1-benzothiophen-2-yl)methyl]-3-(2,3,4,5-tetrahydro-1H-pyrido[2,3-b][1,4]diazepin-8-yl)prop-2-enamide [Ramnauth 2009]; 0.000031 mM for (2E)-N-[(5-fluoro-3-methyl-1-benzothiophen-2-yl)methyl]-N-methyl-3-(4-oxo-2,3,4,5-tetrahydro-1H-pyrido[2,3-b][1,4]diazepin-8-yl)prop-2-enamide [Ramnauth 2009]; 0.000043 mM for (2E)-N-methyl-N-[(3-methyl-1-benzofuran-2-yl)methyl]-3-(2-oxo-2,3,4,5-tetrahydro-1H-pyrido[2,3-e][1,4]diazepin-7-yl)prop-2-enamide [Ramnauth 2009]

References:
[Weeks 1968] Weeks, G.; Wakil, S.J. Studies on the mechanism of fatty acid synthesis. 18. Preparation and general properties of the enoyl acyl carrier protein reductases from Escherichia coli (1968), J. Biol. Chem., 243, 1180-1189.
[Bergler 1996] Bergler, H.; Fuchsbichler, S.; Hoegenauer, G.; Turnowsky, F. The enoyl-[acyl-carrier-protein] reductase (FabI) of Escherichia coli, which catalyzes a key regulatory step in fatty acid biosynthesis, accepts NADH and NADPH as cofactors and is inhibited by palmitoyl-CoA (1996), Eur. J. Biochem., 242, 689-694.
[Baldock 1998] Baldock, C.; Rafferty, J.B.; Stuitje, A.R.; Slabas, A.R.; Rice, D.W. The x-ray structure of Escherichia coli enoyl reductase with bound NAD+ at 2.1 ANG resolution (1998), J. Mol. Biol., 284, 1529-1546.
[Ward 1999] Ward, W.H.J.; Holdgate, G.A.; Rowsell, S.; McLean, E.G.; Pauptit, R.A.; Clayton, E.; Nichols, W.W.; Colls, J.G.; Minshull, C.A.; Jude, D.A.; Mistry, A.; Timms, D.; Camble, R.; Hales, N.J.; Britton, C.J.; Taylor, I.W.F. Kinetic and structural characteristics of the inhibition of enoyl (acyl carrier protein) reductase by triclosan (1999), Biochemistry, 38, 12514-12525.
[Sivaraman 2003] Sivaraman, S.; Zwahlen, J.; Bell, A.F.; Hedstrom, L.; Tonge, P.J. Structure-activity studies of the inhibition of FabI, the enoyl reductase from Escherichia coli, by triclosan: kinetic analysis of mutant FabIs (2003), Biochemistry, 42, 4406-4413.
[Protasevich 2004] Protasevich, II; Brouillette, C.G.; Snow, M.E.; Dunham, S.; Rubin, J.R.; Gogliotti, R.; Siegel, K. Role of inhibitor aliphatic chain in the thermodynamics of inhibitor binding to Escherichia coli enoyl-ACP reductase and the Phe203Leu mutant: a proposed mechanism for drug resistance (2004), Biochemistry, 43, 13380-13389.
[Seefeld 2003] Seefeld, M.A.; Miller, W.H.; Newlander, K.A.; Burgess, W.J.; DeWolf, W.E., Jr.; Elkins, P.A.; Head, M.S.; Jakas, D.R.; Janson, C.A.; Keller, P.M.; Manley, P.J.; Moore, T.D.; Payne, D.J.; Pearson, S.; Polizzi, B.J.; Qiu, X.; Rittenhouse, S.F.; Uzinskas, I.N.; Wallis, N.G.; Huffman, W.F. Indole naphthyridinones as inhibitors of bacterial enoyl-ACP reductases FabI and FabK (2003), J. Med. Chem., 46, 1627-1635.
[Sivaraman 2004] Sivaraman, S.; Sullivan, T.J.; Johnson, F.; Novichenok, P.; Cui, G.; Simmerling, C.; Tonge, P.J. Inhibition of the bacterial enoyl reductase FabI by triclosan: a structure-reactivity analysis of FabI inhibition by triclosan analogues (2004), J. Med. Chem., 47, 509-518.
[Chhibber 2006] Chhibber, M.; Kumar, G.; Parasuraman, P.; Ramya, T.N.; Surolia, N.; Surolia, A. Novel diphenyl ethers: design, docking studies, synthesis and inhibition of enoyl ACP reductase of Escherichia coli and Escherichia coli (2006), Bioorg. Med. Chem., 14, 8086-8098.
[Kitagawa 2007] Kitagawa, H.; Kumura, K.; Takahata, S.; Iida, M.; Atsumi, K. 4-Pyridone derivatives as new inhibitors of bacterial enoyl-ACP reductase FabI (2007), Bioorg. Med. Chem., 15, 1106-1116.
[Moir 2005] Moir, D.T. Identification of inhibitors of bacterial enoyl-acyl carrier protein reductase (2005), Curr. Drug Targets Infect. Disord., 5, 297-305.
[Rafi 2006] Rafi, S.B.; Cui, G.; Song, K.; Cheng, X.; Tonge, P.J.; Simmerling, C. Insight through molecular mechanics Poisson-Boltzmann surface area calculations into the binding affinity of triclosan and three analogues for FabI, the E. coli enoyl reductase (2006), J. Med. Chem., 49, 4574-4580.
[Takahata 2007] Takahata, S.; Iida, M.; Yoshida, T.; Kumura, K.; Kitagawa, H.; Hoshiko, S. Discovery of 4-pyridone derivatives as specific inhibitors of enoyl-acyl carrier protein reductase (FabI) with antibacterial activity against Staphylococcus aureus (2007), J. Antibiot., 60, 123-128.
[Park 2007] Park, H.S.; Yoon, Y.M.; Jung, S.J.; Kim, C.M.; Kim, J.M.; Kwak, J.H. Antistaphylococcal activities of CG400549, a new bacterial enoyl-acyl carrier protein reductase (FabI) inhibitor (2007), J. Antimicrob. Chemother., 60, 568-574.
[Karioti 2008] Karioti, A.; Skaltsa, H.; Zhang, X.; Tonge, P.J.; Perozzo, R.; Kaiser, M.; Franzblau, S.G.; Tasdemir, D. Inhibiting enoyl-ACP reductase (FabI) across pathogenic microorganisms by linear sesquiterpene lactones from Anthemis auriculata (2008), Phytomedicine, 15, 1125-1129.
[Sampson 2009] Sampson, P.B.; Picard, C.; Handerson, S.; McGrath, T.E.; Domagala, M.; Leeson, A.; Romanov, V.; Awrey, D.E.; Thambipillai, D.; Bardouniotis, E.; Kaplan, N.; Berman, J.M.; Pauls, H.W. Spiro-naphthyridinone piperidines as inhibitors of S. aureus and E. coli enoyl-ACP reductase (FabI) (2009), Bioorg. Med. Chem. Lett., 19, 5355-5358.
[Ramnauth 2009] Ramnauth, J.; Surman, M.D.; Sampson, P.B.; Forrest, B.; Wilson, J.; Freeman, E.; Manning, D.D.; Martin, F.; Toro, A.; Domagala, M.; Awrey, D.E.; Bardouniotis, E.; Kaplan, N.; Berman, J.; Pauls, H.W. 2,3,4,5-Tetrahydro-1H-pyrido[2,3-b and e][1,4]diazepines as inhibitors of the bacterial enoyl ACP reductase, FabI (2009), Bioorg. Med. Chem. Lett., 19, 5359-5362.
[Massengo-Tiasse 2009] Massengo-Tiasse, R.P.; Cronan, J.E. Diversity in enoyl-acyl carrier protein reductases (2009), Cell. Mol. Life Sci., 66, 1507-1517.
[Yao 2010] Yao, J.; Zhang, Q.; Min, J.; He, J.; Yu, Z. Novel enoyl-ACP reductase (FabI) potential inhibitors of Escherichia coli from Chinese medicine monomers (2010), Bioorg. Med. Chem. Lett., 20, 56-59.
[Yang 2010] Yang, H.; He, J.; Hu, F.; Zheng, C.; Yu, Z. Detection of Escherichia coli enoyl-ACP reductase using biarsenical-tetracysteine motif (2010), Bioconjug. Chem., 21, 1341-1348.
[Jordan 2015] Jordan, C.A.; Sandoval, B.A.; Serobyan, M.V.; Gilling, D.H.; Groziak, M.P.; Xu, H.H.; Vey, J.L. Crystallographic insights into the structure-activity relationships of diazaborine enoyl-ACP reductase inhibitors (2015), Acta Crystallogr. Sect. F, 71, 1521-1530.
[Vick 2015] Vick, J.E.; Clomburg, J.M.; Blankschien, M.D.; Chou, A.; Kim, S.; Gonzalez, R. Escherichia coli enoyl-acyl carrier protein reductase (FabI) supports efficient operation of a functional reversal of ?-oxidation cycle (2015), Appl. Environ. Microbiol., 81, 1406-1416.
[Kim 2015] Kim, Y.G.; Seo, J.H.; Kwak, J.H.; Shin, K.J. Discovery of a potent enoyl-acyl carrier protein reductase (FabI) inhibitor suitable for antistaphylococcal agent (2015), Bioorg. Med. Chem. Lett., 25, 4481-4486.
[Ghattas 2016] Ghattas, M.A.; Mansour, R.A.; Atatreh, N.; Bryce, R.A. Analysis of enoyl-acyl carrier protein reductase structure and interactions yields an efficient virtual screening approach and suggests a potential allosteric site (2016), Chem. Biol. Drug Des., 87, 131-142.